mir19b (ZFIN:ZDB-MIRNAG-080926-2)
Organism: Danio rerio
Type: Gene Ontology causal activity model

Annotated activities:
- dre-mir-19b has no recorded molecular function [no data found: GO_REF:0000015]
- dre-mir-19b acts causally upstream of or within miRNA-mediated post-transcriptional gene silencing [author statement without traceable support: PMID 12007417]
- dre-mir-19b acts causally upstream of or within regulation of cardiac muscle cell action potential involved in regulation of contraction [mutant phenotype: PMID 27805004]
Other statements:
- dre-mir-19b has no recorded location [no data found: GO_REF:0000015]